Pathway: pentose phosphate pathway
Organism: Rattus norvegicus (Rat)

Class: Carbohydrate degradation

Member: Transketolase, gene Tkt, UniProt P50137, EC 2.2.1.1
  D-sedoheptulose 7-phosphate + D-glyceraldehyde 3-phosphate = aldehydo-D-ribose 5-phosphate + D-xylulose 5-phosphate [RHEA:10508]
  Cofactors: Mg(2+), Ca(2+), Mn(2+), Co(2+), thiamine diphosphate
  Evidence for the pathway: curator inference

Sub-pathway: D-glyceraldehyde 3-phosphate and beta-D-fructose 6-phosphate from D-ribose 5-phosphate and D-xylulose 5-phosphate (non-oxidative stage)
Step 2 of 3: Transaldolase, gene Taldo1, UniProt Q9EQS0, EC 2.2.1.2
  D-sedoheptulose 7-phosphate + D-glyceraldehyde 3-phosphate <=> D-erythrose 4-phosphate + beta-D-fructose 6-phosphate [RHEA:17053]
  Location: Nucleus. Cytoplasm
  Function: Catalyzes the rate-limiting step of the non-oxidative phase in the pentose phosphate pathway. Catalyzes the reversible conversion of sedoheptulose-7-phosphate and D-glyceraldehyde 3-phosphate into erythrose-4-phosphate and beta-D-fructose 6-phosphate.
  Evidence for the pathway: by similarity

Sub-pathway: D-ribulose 5-phosphate from D-glucose 6-phosphate (oxidative stage)
Step 1 of 3: Glucose-6-phosphate 1-dehydrogenase, gene G6pdx, UniProt P05370, EC 1.-.-.-, 1.1.1.49
  D-glucose 6-phosphate + NADP(+) => 6-phospho-D-glucono-1,5-lactone + NADPH + H(+) [RHEA:15841]
  NAADP(+) + D-glucose 6-phosphate = NAADPH + 6-phospho-D-glucono-1,5-lactone + H(+) [RHEA:86243]
  Location: Cytoplasm, cytosol. Membrane; Peripheral membrane protein
  Function: Catalyzes the rate-limiting step of the oxidative pentose-phosphate pathway, which represents a route for the dissimilation of carbohydrates besides glycolysis. The main function of this enzyme is to provide reducing power (NADPH) and pentose phosphates for fatty acid and nucleic acid synthesis. Also catalyzes the conversion of NAADPH, which is produced by enzymes such as DUOX1, DUOX2 and NOX5 from NAADP and promotes Ca(2+) signaling during T cell activation, back to NAADP.
  Evidence for the pathway: by similarity
Step 2 of 3: 6-phosphogluconolactonase, gene Pgls, UniProt P85971, EC 3.1.1.31
  6-phospho-D-glucono-1,5-lactone + H2O = 6-phospho-D-gluconate + H(+) [RHEA:12556]
  Location: Cytoplasm
  Evidence for the pathway: by similarity
Step 3 of 3: 6-phosphogluconate dehydrogenase, decarboxylating, gene Pgd, UniProt P85968, EC 1.1.1.44
  6-phospho-D-gluconate + NADP(+) => D-ribulose 5-phosphate + CO2 + NADPH [RHEA:10116] PMID:16284727
  Location: Cytoplasm
  Evidence for the pathway: by similarity
